Pathway: carbohydrate sulfation
Organism: Sus scrofa (Pig)

Class: Protein modification

Member: Galactose-3-O-sulfotransferase 2, gene GAL3ST2, UniProt Q6XQG9, EC 2.8.2.-
  Regulation: Activated by metal divalent cations (PubMed:15926885). Slightly inhibited by EDTA (PubMed:15926885). Inhibited by DTT to about 37% (PubMed:15926885).
  Location: Golgi apparatus, Golgi stack membrane; Single-pass type II membrane protein
  Function: Catalyzes the transfer of a sulfate group from 3'-phosphoadenylyl sulfate (PAPS) to the C-3 hydroxyl group of terminal non-reducing beta-galactosyl residues (PubMed:15926885). Acts preferentially to core 1 (Gal-beta-1,3-GalNAc-alpha-1-R) chains, although type 1 (Gal-beta-1,3-GlcNAc-R) and type 2 (Gal-beta-1,4-GlcNAc-R) chains could be utilized but with lower efficiency than core 1 (PubMed:15926885). Displays species-dependent substrate specificity (PubMed:15926885). Participates in galactose sulfation (PubMed:15926885).
  Evidence for the pathway: experimental (PMID:15926885)
